Organisms with evidence: Eubacterium limosum, Geobacter sulfurreducens PCA, Neomoorella thermoacetica, Desulfuromonas acetoxidans DSM 684
Source: MetaCyc

Steps:
1. S-adenosyl-L-methionine + 5-amino-1-(5-phospho-β-D-ribosyl)imidazole + a reduced unknown electron carrier => 5-hydroxybenzimidazole + phosphate + ammonium + formate + 5'-deoxyadenosine + L-methionine + 2 H+ + an oxidized unknown electron carrier (EC 4.1.99.23)
   enzyme: 5-hydroxybenzimidazole synthase [Eubacterium limosum], encoded by bzaB (E3GQA9) + bzaA (E3GQA8)
   enzyme: 5-hydroxybenzimidazole synthase [Geobacter sulfurreducens PCA], encoded by bzaF (GSU3005); cofactors: a [4Fe-4S] iron-sulfur cluster
   enzyme: 5-hydroxybenzimidazole synthase [Moorella thermoacetica], encoded by bzaB (Moth_1722) + bzaA (Moth_1723)
   enzyme: 5-hydroxybenzimidazole synthase [Desulfuromonas acetoxidans DSM 684], encoded by bzaF (Dace_2479); cofactors: a [4Fe-4S] iron-sulfur cluster

Genes (3): bzaB, bzaA, bzaF

The pathway described above is: 5-hydroxybenzimidazole biosynthesis (anaerobic)

Identifier: PWY-8097
Pathway class: Cobamide Lower Ligand Biosynthesis
Expected taxonomic range: Archaea; Bacteria
